Pathway figure: Autocrine signaling by IGF-II regulates muscle differentiation
Paper: TGF-β Inhibits Muscle Differentiation by Blocking Autocrine Signaling Pathways Initiated by IGF-II. Samantha Gardner, et al. Mol Endocrinol. 2011 Jan;25(1):128-137. PMC3089035, F7
Candidate Homo sapiens genes, from OCR of the figure and alias matching: PIK3CB, PIK3R4, PIK3R5, AKT2, PIK3CG, AKT1, AKT3, PIK3CA, IGF2, IGF1R, PIK3CD, IRS2, EP300, MYOD1, IRS1, PIK3R6, TGFB2, PIK3R3, TGFB1, TGFB3

Caption: Autocrine signaling by IGF-II regulates muscle differentiation. Illustrated is a model of skeletal muscle differentiation in which IGF-II, produced by differentiating myoblasts, activates the IGF-I receptor, the adapter molecules IRS 1 and 2, and the PI3K-Akt pathway to enhance transcriptional properties of MyoD via the coactivators, p300 and p300/CBP associated factor (P/CAF). Signaling by TGF-β to activate its receptor and Smad2 and Smad3 (indicated by the Smad3/Smad4 heterodimer) blocks induction of IGF-II gene expression and inhibits muscle differentiation. Unknown steps in both the autocrine amplification cascade and inhibitory pathways are depicted by question marks.
